Curated chemical-gene interactions, Comparative Toxicogenomics Database (part 7 of 7)
Organism: Homo sapiens

- [NOG protein co-treated with the compound co-treated with dorsomorphin co-treated with 4-(5-benzo(1,3)dioxol-5-yl-4-pyridin-2-yl-1H-imidazol-2-yl)benzamide] results in increased expression of PRDX1 mRNA (PMID 27188386)
- [NOG protein co-treated with the compound co-treated with dorsomorphin co-treated with 4-(5-benzo(1,3)dioxol-5-yl-4-pyridin-2-yl-1H-imidazol-2-yl)benzamide] results in increased expression of PRKCH mRNA (PMID 27188386)
- [NOG protein co-treated with the compound co-treated with dorsomorphin co-treated with 4-(5-benzo(1,3)dioxol-5-yl-4-pyridin-2-yl-1H-imidazol-2-yl)benzamide] results in increased expression of PSMA5 mRNA (PMID 27188386)
- [NOG protein co-treated with the compound co-treated with dorsomorphin co-treated with 4-(5-benzo(1,3)dioxol-5-yl-4-pyridin-2-yl-1H-imidazol-2-yl)benzamide] results in increased expression of PSMD11 mRNA (PMID 27188386)
- [NOG protein co-treated with the compound co-treated with dorsomorphin co-treated with 4-(5-benzo(1,3)dioxol-5-yl-4-pyridin-2-yl-1H-imidazol-2-yl)benzamide] results in increased expression of PSME4 mRNA (PMID 27188386)
- [NOG protein co-treated with the compound co-treated with dorsomorphin co-treated with 4-(5-benzo(1,3)dioxol-5-yl-4-pyridin-2-yl-1H-imidazol-2-yl)benzamide] results in increased expression of PSPH mRNA (PMID 27188386)
- [NOG protein co-treated with the compound co-treated with dorsomorphin co-treated with 4-(5-benzo(1,3)dioxol-5-yl-4-pyridin-2-yl-1H-imidazol-2-yl)benzamide] results in increased expression of PVT1 mRNA (PMID 27188386)
- [NOG protein co-treated with the compound co-treated with dorsomorphin co-treated with 4-(5-benzo(1,3)dioxol-5-yl-4-pyridin-2-yl-1H-imidazol-2-yl)benzamide] results in increased expression of PWWP2B mRNA (PMID 27188386)
- [NOG protein co-treated with the compound co-treated with dorsomorphin co-treated with 4-(5-benzo(1,3)dioxol-5-yl-4-pyridin-2-yl-1H-imidazol-2-yl)benzamide] results in increased expression of PXDC1 mRNA (PMID 27188386)
- [NOG protein co-treated with the compound co-treated with dorsomorphin co-treated with 4-(5-benzo(1,3)dioxol-5-yl-4-pyridin-2-yl-1H-imidazol-2-yl)benzamide] results in increased expression of RAB17 mRNA (PMID 27188386)
- [NOG protein co-treated with the compound co-treated with dorsomorphin co-treated with 4-(5-benzo(1,3)dioxol-5-yl-4-pyridin-2-yl-1H-imidazol-2-yl)benzamide] results in increased expression of RAB20 mRNA (PMID 27188386)
- [NOG protein co-treated with the compound co-treated with dorsomorphin co-treated with 4-(5-benzo(1,3)dioxol-5-yl-4-pyridin-2-yl-1H-imidazol-2-yl)benzamide] results in increased expression of RBM11 mRNA (PMID 27188386)
- [NOG protein co-treated with the compound co-treated with dorsomorphin co-treated with 4-(5-benzo(1,3)dioxol-5-yl-4-pyridin-2-yl-1H-imidazol-2-yl)benzamide] results in increased expression of RBM47 mRNA (PMID 27188386)
- [NOG protein co-treated with the compound co-treated with dorsomorphin co-treated with 4-(5-benzo(1,3)dioxol-5-yl-4-pyridin-2-yl-1H-imidazol-2-yl)benzamide] results in increased expression of RDH12 mRNA (PMID 27188386)
- [NOG protein co-treated with the compound co-treated with dorsomorphin co-treated with 4-(5-benzo(1,3)dioxol-5-yl-4-pyridin-2-yl-1H-imidazol-2-yl)benzamide] results in increased expression of REV3L mRNA (PMID 27188386)
- [NOG protein co-treated with the compound co-treated with dorsomorphin co-treated with 4-(5-benzo(1,3)dioxol-5-yl-4-pyridin-2-yl-1H-imidazol-2-yl)benzamide] results in increased expression of RGS7 mRNA (PMID 27188386)
- [NOG protein co-treated with the compound co-treated with dorsomorphin co-treated with 4-(5-benzo(1,3)dioxol-5-yl-4-pyridin-2-yl-1H-imidazol-2-yl)benzamide] results in increased expression of RPRM mRNA (PMID 27188386)
- [NOG protein co-treated with the compound co-treated with dorsomorphin co-treated with 4-(5-benzo(1,3)dioxol-5-yl-4-pyridin-2-yl-1H-imidazol-2-yl)benzamide] results in increased expression of S100A10 mRNA (PMID 27188386)
- [NOG protein co-treated with the compound co-treated with dorsomorphin co-treated with 4-(5-benzo(1,3)dioxol-5-yl-4-pyridin-2-yl-1H-imidazol-2-yl)benzamide] results in increased expression of S100A14 mRNA (PMID 27188386)
- [NOG protein co-treated with the compound co-treated with dorsomorphin co-treated with 4-(5-benzo(1,3)dioxol-5-yl-4-pyridin-2-yl-1H-imidazol-2-yl)benzamide] results in increased expression of SAMD4A mRNA (PMID 27188386)
- [NOG protein co-treated with the compound co-treated with dorsomorphin co-treated with 4-(5-benzo(1,3)dioxol-5-yl-4-pyridin-2-yl-1H-imidazol-2-yl)benzamide] results in increased expression of SARS1 mRNA (PMID 27188386)
- [NOG protein co-treated with the compound co-treated with dorsomorphin co-treated with 4-(5-benzo(1,3)dioxol-5-yl-4-pyridin-2-yl-1H-imidazol-2-yl)benzamide] results in increased expression of SAT1 mRNA (PMID 27188386)
- [NOG protein co-treated with the compound co-treated with dorsomorphin co-treated with 4-(5-benzo(1,3)dioxol-5-yl-4-pyridin-2-yl-1H-imidazol-2-yl)benzamide] results in increased expression of SBF2 mRNA (PMID 27188386)
- [NOG protein co-treated with the compound co-treated with dorsomorphin co-treated with 4-(5-benzo(1,3)dioxol-5-yl-4-pyridin-2-yl-1H-imidazol-2-yl)benzamide] results in increased expression of SCARNA17 mRNA (PMID 27188386)
- [NOG protein co-treated with the compound co-treated with dorsomorphin co-treated with 4-(5-benzo(1,3)dioxol-5-yl-4-pyridin-2-yl-1H-imidazol-2-yl)benzamide] results in increased expression of SCN8A mRNA (PMID 27188386)
- [NOG protein co-treated with the compound co-treated with dorsomorphin co-treated with 4-(5-benzo(1,3)dioxol-5-yl-4-pyridin-2-yl-1H-imidazol-2-yl)benzamide] results in increased expression of SERPINB9 mRNA (PMID 27188386)
- [NOG protein co-treated with the compound co-treated with dorsomorphin co-treated with 4-(5-benzo(1,3)dioxol-5-yl-4-pyridin-2-yl-1H-imidazol-2-yl)benzamide] results in increased expression of SERPINE1 mRNA (PMID 27188386)
- [NOG protein co-treated with the compound co-treated with dorsomorphin co-treated with 4-(5-benzo(1,3)dioxol-5-yl-4-pyridin-2-yl-1H-imidazol-2-yl)benzamide] results in increased expression of SERTAD1 mRNA (PMID 27188386)
- [NOG protein co-treated with the compound co-treated with dorsomorphin co-treated with 4-(5-benzo(1,3)dioxol-5-yl-4-pyridin-2-yl-1H-imidazol-2-yl)benzamide] results in increased expression of SESN2 mRNA (PMID 27188386)
- [NOG protein co-treated with the compound co-treated with dorsomorphin co-treated with 4-(5-benzo(1,3)dioxol-5-yl-4-pyridin-2-yl-1H-imidazol-2-yl)benzamide] results in increased expression of SFN mRNA (PMID 27188386)
- [NOG protein co-treated with the compound co-treated with dorsomorphin co-treated with 4-(5-benzo(1,3)dioxol-5-yl-4-pyridin-2-yl-1H-imidazol-2-yl)benzamide] results in increased expression of SFXN5 mRNA (PMID 27188386)
- [NOG protein co-treated with the compound co-treated with dorsomorphin co-treated with 4-(5-benzo(1,3)dioxol-5-yl-4-pyridin-2-yl-1H-imidazol-2-yl)benzamide] results in increased expression of SGPP2 mRNA (PMID 27188386)
- [NOG protein co-treated with the compound co-treated with dorsomorphin co-treated with 4-(5-benzo(1,3)dioxol-5-yl-4-pyridin-2-yl-1H-imidazol-2-yl)benzamide] results in increased expression of SHC1 mRNA (PMID 27188386)
- [NOG protein co-treated with the compound co-treated with dorsomorphin co-treated with 4-(5-benzo(1,3)dioxol-5-yl-4-pyridin-2-yl-1H-imidazol-2-yl)benzamide] results in increased expression of SHTN1 mRNA (PMID 27188386)
- [NOG protein co-treated with the compound co-treated with dorsomorphin co-treated with 4-(5-benzo(1,3)dioxol-5-yl-4-pyridin-2-yl-1H-imidazol-2-yl)benzamide] results in increased expression of SIX1 mRNA (PMID 27188386)
- [NOG protein co-treated with the compound co-treated with dorsomorphin co-treated with 4-(5-benzo(1,3)dioxol-5-yl-4-pyridin-2-yl-1H-imidazol-2-yl)benzamide] results in increased expression of SLC10A4 mRNA (PMID 27188386)
- [NOG protein co-treated with the compound co-treated with dorsomorphin co-treated with 4-(5-benzo(1,3)dioxol-5-yl-4-pyridin-2-yl-1H-imidazol-2-yl)benzamide] results in increased expression of SLC13A4 mRNA (PMID 27188386)
- [NOG protein co-treated with the compound co-treated with dorsomorphin co-treated with 4-(5-benzo(1,3)dioxol-5-yl-4-pyridin-2-yl-1H-imidazol-2-yl)benzamide] results in increased expression of SLC22A15 mRNA (PMID 27188386)
- [NOG protein co-treated with the compound co-treated with dorsomorphin co-treated with 4-(5-benzo(1,3)dioxol-5-yl-4-pyridin-2-yl-1H-imidazol-2-yl)benzamide] results in increased expression of SLC27A2 mRNA (PMID 27188386)
- [NOG protein co-treated with the compound co-treated with dorsomorphin co-treated with 4-(5-benzo(1,3)dioxol-5-yl-4-pyridin-2-yl-1H-imidazol-2-yl)benzamide] results in increased expression of SLC2A3 mRNA (PMID 27188386)
- [NOG protein co-treated with the compound co-treated with dorsomorphin co-treated with 4-(5-benzo(1,3)dioxol-5-yl-4-pyridin-2-yl-1H-imidazol-2-yl)benzamide] results in increased expression of SLC30A1 mRNA (PMID 27188386)
- [NOG protein co-treated with the compound co-treated with dorsomorphin co-treated with 4-(5-benzo(1,3)dioxol-5-yl-4-pyridin-2-yl-1H-imidazol-2-yl)benzamide] results in increased expression of SLC30A2 mRNA (PMID 27188386)
- [NOG protein co-treated with the compound co-treated with dorsomorphin co-treated with 4-(5-benzo(1,3)dioxol-5-yl-4-pyridin-2-yl-1H-imidazol-2-yl)benzamide] results in increased expression of SLC35G2 mRNA (PMID 27188386)
- [NOG protein co-treated with the compound co-treated with dorsomorphin co-treated with 4-(5-benzo(1,3)dioxol-5-yl-4-pyridin-2-yl-1H-imidazol-2-yl)benzamide] results in increased expression of SLC38A6 mRNA (PMID 27188386)
- [NOG protein co-treated with the compound co-treated with dorsomorphin co-treated with 4-(5-benzo(1,3)dioxol-5-yl-4-pyridin-2-yl-1H-imidazol-2-yl)benzamide] results in increased expression of SLC3A2 mRNA (PMID 27188386)
- [NOG protein co-treated with the compound co-treated with dorsomorphin co-treated with 4-(5-benzo(1,3)dioxol-5-yl-4-pyridin-2-yl-1H-imidazol-2-yl)benzamide] results in increased expression of SLC40A1 mRNA (PMID 27188386)
- [NOG protein co-treated with the compound co-treated with dorsomorphin co-treated with 4-(5-benzo(1,3)dioxol-5-yl-4-pyridin-2-yl-1H-imidazol-2-yl)benzamide] results in increased expression of SLC6A16 mRNA (PMID 27188386)
- [NOG protein co-treated with the compound co-treated with dorsomorphin co-treated with 4-(5-benzo(1,3)dioxol-5-yl-4-pyridin-2-yl-1H-imidazol-2-yl)benzamide] results in increased expression of SLC7A11 mRNA (PMID 27188386)
- [NOG protein co-treated with the compound co-treated with dorsomorphin co-treated with 4-(5-benzo(1,3)dioxol-5-yl-4-pyridin-2-yl-1H-imidazol-2-yl)benzamide] results in increased expression of SLC7A5 mRNA (PMID 27188386)
- [NOG protein co-treated with the compound co-treated with dorsomorphin co-treated with 4-(5-benzo(1,3)dioxol-5-yl-4-pyridin-2-yl-1H-imidazol-2-yl)benzamide] results in increased expression of SLCO4C1 mRNA (PMID 27188386)
- [NOG protein co-treated with the compound co-treated with dorsomorphin co-treated with 4-(5-benzo(1,3)dioxol-5-yl-4-pyridin-2-yl-1H-imidazol-2-yl)benzamide] results in increased expression of SLIT2 mRNA (PMID 27188386)
- [NOG protein co-treated with the compound co-treated with dorsomorphin co-treated with 4-(5-benzo(1,3)dioxol-5-yl-4-pyridin-2-yl-1H-imidazol-2-yl)benzamide] results in increased expression of SMARCA2 mRNA (PMID 27188386)
- [NOG protein co-treated with the compound co-treated with dorsomorphin co-treated with 4-(5-benzo(1,3)dioxol-5-yl-4-pyridin-2-yl-1H-imidazol-2-yl)benzamide] results in increased expression of SOST mRNA (PMID 27188386)
- [NOG protein co-treated with the compound co-treated with dorsomorphin co-treated with 4-(5-benzo(1,3)dioxol-5-yl-4-pyridin-2-yl-1H-imidazol-2-yl)benzamide] results in increased expression of SP6 mRNA (PMID 27188386)
- [NOG protein co-treated with the compound co-treated with dorsomorphin co-treated with 4-(5-benzo(1,3)dioxol-5-yl-4-pyridin-2-yl-1H-imidazol-2-yl)benzamide] results in increased expression of SPP1 mRNA (PMID 27188386)
- [NOG protein co-treated with the compound co-treated with dorsomorphin co-treated with 4-(5-benzo(1,3)dioxol-5-yl-4-pyridin-2-yl-1H-imidazol-2-yl)benzamide] results in increased expression of SQSTM1 mRNA (PMID 27188386)
- [NOG protein co-treated with the compound co-treated with dorsomorphin co-treated with 4-(5-benzo(1,3)dioxol-5-yl-4-pyridin-2-yl-1H-imidazol-2-yl)benzamide] results in increased expression of SRXN1 mRNA (PMID 27188386)
- [NOG protein co-treated with the compound co-treated with dorsomorphin co-treated with 4-(5-benzo(1,3)dioxol-5-yl-4-pyridin-2-yl-1H-imidazol-2-yl)benzamide] results in increased expression of SST mRNA (PMID 27188386)
- [NOG protein co-treated with the compound co-treated with dorsomorphin co-treated with 4-(5-benzo(1,3)dioxol-5-yl-4-pyridin-2-yl-1H-imidazol-2-yl)benzamide] results in increased expression of STC2 mRNA (PMID 27188386)
- [NOG protein co-treated with the compound co-treated with dorsomorphin co-treated with 4-(5-benzo(1,3)dioxol-5-yl-4-pyridin-2-yl-1H-imidazol-2-yl)benzamide] results in increased expression of STEAP1B mRNA (PMID 27188386)
- [NOG protein co-treated with the compound co-treated with dorsomorphin co-treated with 4-(5-benzo(1,3)dioxol-5-yl-4-pyridin-2-yl-1H-imidazol-2-yl)benzamide] results in increased expression of STEAP1 mRNA (PMID 27188386)
- [NOG protein co-treated with the compound co-treated with dorsomorphin co-treated with 4-(5-benzo(1,3)dioxol-5-yl-4-pyridin-2-yl-1H-imidazol-2-yl)benzamide] results in increased expression of STK17A mRNA (PMID 27188386)
- [NOG protein co-treated with the compound co-treated with dorsomorphin co-treated with 4-(5-benzo(1,3)dioxol-5-yl-4-pyridin-2-yl-1H-imidazol-2-yl)benzamide] results in increased expression of STS mRNA (PMID 27188386)
- [NOG protein co-treated with the compound co-treated with dorsomorphin co-treated with 4-(5-benzo(1,3)dioxol-5-yl-4-pyridin-2-yl-1H-imidazol-2-yl)benzamide] results in increased expression of STX3 mRNA (PMID 27188386)
- [NOG protein co-treated with the compound co-treated with dorsomorphin co-treated with 4-(5-benzo(1,3)dioxol-5-yl-4-pyridin-2-yl-1H-imidazol-2-yl)benzamide] results in increased expression of STYK1 mRNA (PMID 27188386)
- [NOG protein co-treated with the compound co-treated with dorsomorphin co-treated with 4-(5-benzo(1,3)dioxol-5-yl-4-pyridin-2-yl-1H-imidazol-2-yl)benzamide] results in increased expression of SULT1A1 mRNA (PMID 27188386)
- [NOG protein co-treated with the compound co-treated with dorsomorphin co-treated with 4-(5-benzo(1,3)dioxol-5-yl-4-pyridin-2-yl-1H-imidazol-2-yl)benzamide] results in increased expression of SULT1A2 mRNA (PMID 27188386)
- [NOG protein co-treated with the compound co-treated with dorsomorphin co-treated with 4-(5-benzo(1,3)dioxol-5-yl-4-pyridin-2-yl-1H-imidazol-2-yl)benzamide] results in increased expression of SYNE1 mRNA (PMID 27188386)
- [NOG protein co-treated with the compound co-treated with dorsomorphin co-treated with 4-(5-benzo(1,3)dioxol-5-yl-4-pyridin-2-yl-1H-imidazol-2-yl)benzamide] results in increased expression of SYT2 mRNA (PMID 27188386)
- [NOG protein co-treated with the compound co-treated with dorsomorphin co-treated with 4-(5-benzo(1,3)dioxol-5-yl-4-pyridin-2-yl-1H-imidazol-2-yl)benzamide] results in increased expression of TACSTD2 mRNA (PMID 27188386)
- [NOG protein co-treated with the compound co-treated with dorsomorphin co-treated with 4-(5-benzo(1,3)dioxol-5-yl-4-pyridin-2-yl-1H-imidazol-2-yl)benzamide] results in increased expression of TDO2 mRNA (PMID 27188386)
- [NOG protein co-treated with the compound co-treated with dorsomorphin co-treated with 4-(5-benzo(1,3)dioxol-5-yl-4-pyridin-2-yl-1H-imidazol-2-yl)benzamide] results in increased expression of TES mRNA (PMID 27188386)
- [NOG protein co-treated with the compound co-treated with dorsomorphin co-treated with 4-(5-benzo(1,3)dioxol-5-yl-4-pyridin-2-yl-1H-imidazol-2-yl)benzamide] results in increased expression of TEX19 mRNA (PMID 27188386)
- [NOG protein co-treated with the compound co-treated with dorsomorphin co-treated with 4-(5-benzo(1,3)dioxol-5-yl-4-pyridin-2-yl-1H-imidazol-2-yl)benzamide] results in increased expression of TFAP2A mRNA (PMID 27188386)
- [NOG protein co-treated with the compound co-treated with dorsomorphin co-treated with 4-(5-benzo(1,3)dioxol-5-yl-4-pyridin-2-yl-1H-imidazol-2-yl)benzamide] results in increased expression of TFE3 mRNA (PMID 27188386)
- [NOG protein co-treated with the compound co-treated with dorsomorphin co-treated with 4-(5-benzo(1,3)dioxol-5-yl-4-pyridin-2-yl-1H-imidazol-2-yl)benzamide] results in increased expression of TFPI mRNA (PMID 27188386)
- [NOG protein co-treated with the compound co-treated with dorsomorphin co-treated with 4-(5-benzo(1,3)dioxol-5-yl-4-pyridin-2-yl-1H-imidazol-2-yl)benzamide] results in increased expression of THBS1 mRNA (PMID 27188386)
- [NOG protein co-treated with the compound co-treated with dorsomorphin co-treated with 4-(5-benzo(1,3)dioxol-5-yl-4-pyridin-2-yl-1H-imidazol-2-yl)benzamide] results in increased expression of THSD7A mRNA (PMID 27188386)
- [NOG protein co-treated with the compound co-treated with dorsomorphin co-treated with 4-(5-benzo(1,3)dioxol-5-yl-4-pyridin-2-yl-1H-imidazol-2-yl)benzamide] results in increased expression of THUMPD3 mRNA (PMID 27188386)
- [NOG protein co-treated with the compound co-treated with dorsomorphin co-treated with 4-(5-benzo(1,3)dioxol-5-yl-4-pyridin-2-yl-1H-imidazol-2-yl)benzamide] results in increased expression of TKT mRNA (PMID 27188386)
- [NOG protein co-treated with the compound co-treated with dorsomorphin co-treated with 4-(5-benzo(1,3)dioxol-5-yl-4-pyridin-2-yl-1H-imidazol-2-yl)benzamide] results in increased expression of TMEM144 mRNA (PMID 27188386)
- [NOG protein co-treated with the compound co-treated with dorsomorphin co-treated with 4-(5-benzo(1,3)dioxol-5-yl-4-pyridin-2-yl-1H-imidazol-2-yl)benzamide] results in increased expression of TMEM268 mRNA (PMID 27188386)
- [NOG protein co-treated with the compound co-treated with dorsomorphin co-treated with 4-(5-benzo(1,3)dioxol-5-yl-4-pyridin-2-yl-1H-imidazol-2-yl)benzamide] results in increased expression of TMEM30B mRNA (PMID 27188386)
- [NOG protein co-treated with the compound co-treated with dorsomorphin co-treated with 4-(5-benzo(1,3)dioxol-5-yl-4-pyridin-2-yl-1H-imidazol-2-yl)benzamide] results in increased expression of TMEM37 mRNA (PMID 27188386)
- [NOG protein co-treated with the compound co-treated with dorsomorphin co-treated with 4-(5-benzo(1,3)dioxol-5-yl-4-pyridin-2-yl-1H-imidazol-2-yl)benzamide] results in increased expression of TMT1B mRNA (PMID 27188386)
- [NOG protein co-treated with the compound co-treated with dorsomorphin co-treated with 4-(5-benzo(1,3)dioxol-5-yl-4-pyridin-2-yl-1H-imidazol-2-yl)benzamide] results in increased expression of TNFRSF10D mRNA (PMID 27188386)
- [NOG protein co-treated with the compound co-treated with dorsomorphin co-treated with 4-(5-benzo(1,3)dioxol-5-yl-4-pyridin-2-yl-1H-imidazol-2-yl)benzamide] results in increased expression of TNFSF9 mRNA (PMID 27188386)
- [NOG protein co-treated with the compound co-treated with dorsomorphin co-treated with 4-(5-benzo(1,3)dioxol-5-yl-4-pyridin-2-yl-1H-imidazol-2-yl)benzamide] results in increased expression of TPD52L1 mRNA (PMID 27188386)
- [NOG protein co-treated with the compound co-treated with dorsomorphin co-treated with 4-(5-benzo(1,3)dioxol-5-yl-4-pyridin-2-yl-1H-imidazol-2-yl)benzamide] results in increased expression of TPP1 mRNA (PMID 27188386)
- [NOG protein co-treated with the compound co-treated with dorsomorphin co-treated with 4-(5-benzo(1,3)dioxol-5-yl-4-pyridin-2-yl-1H-imidazol-2-yl)benzamide] results in increased expression of TPTE2P6 mRNA (PMID 27188386)
- [NOG protein co-treated with the compound co-treated with dorsomorphin co-treated with 4-(5-benzo(1,3)dioxol-5-yl-4-pyridin-2-yl-1H-imidazol-2-yl)benzamide] results in increased expression of TREX1 mRNA (PMID 27188386)
- [NOG protein co-treated with the compound co-treated with dorsomorphin co-treated with 4-(5-benzo(1,3)dioxol-5-yl-4-pyridin-2-yl-1H-imidazol-2-yl)benzamide] results in increased expression of TRIB3 mRNA (PMID 27188386)
- [NOG protein co-treated with the compound co-treated with dorsomorphin co-treated with 4-(5-benzo(1,3)dioxol-5-yl-4-pyridin-2-yl-1H-imidazol-2-yl)benzamide] results in increased expression of TRIM73 mRNA (PMID 27188386)
- [NOG protein co-treated with the compound co-treated with dorsomorphin co-treated with 4-(5-benzo(1,3)dioxol-5-yl-4-pyridin-2-yl-1H-imidazol-2-yl)benzamide] results in increased expression of TRO mRNA (PMID 27188386)
- [NOG protein co-treated with the compound co-treated with dorsomorphin co-treated with 4-(5-benzo(1,3)dioxol-5-yl-4-pyridin-2-yl-1H-imidazol-2-yl)benzamide] results in increased expression of TSGA10 mRNA (PMID 27188386)
- [NOG protein co-treated with the compound co-treated with dorsomorphin co-treated with 4-(5-benzo(1,3)dioxol-5-yl-4-pyridin-2-yl-1H-imidazol-2-yl)benzamide] results in increased expression of TWIST1 mRNA (PMID 27188386)
- [NOG protein co-treated with the compound co-treated with dorsomorphin co-treated with 4-(5-benzo(1,3)dioxol-5-yl-4-pyridin-2-yl-1H-imidazol-2-yl)benzamide] results in increased expression of TXNL1 mRNA (PMID 27188386)
- [NOG protein co-treated with the compound co-treated with dorsomorphin co-treated with 4-(5-benzo(1,3)dioxol-5-yl-4-pyridin-2-yl-1H-imidazol-2-yl)benzamide] results in increased expression of TXNRD1 mRNA (PMID 27188386)
- [NOG protein co-treated with the compound co-treated with dorsomorphin co-treated with 4-(5-benzo(1,3)dioxol-5-yl-4-pyridin-2-yl-1H-imidazol-2-yl)benzamide] results in increased expression of UCHL1 mRNA (PMID 27188386)
- [NOG protein co-treated with the compound co-treated with dorsomorphin co-treated with 4-(5-benzo(1,3)dioxol-5-yl-4-pyridin-2-yl-1H-imidazol-2-yl)benzamide] results in increased expression of UNKL mRNA (PMID 27188386)
- [NOG protein co-treated with the compound co-treated with dorsomorphin co-treated with 4-(5-benzo(1,3)dioxol-5-yl-4-pyridin-2-yl-1H-imidazol-2-yl)benzamide] results in increased expression of USP28 mRNA (PMID 27188386)
- [NOG protein co-treated with the compound co-treated with dorsomorphin co-treated with 4-(5-benzo(1,3)dioxol-5-yl-4-pyridin-2-yl-1H-imidazol-2-yl)benzamide] results in increased expression of USP43 mRNA (PMID 27188386)
- [NOG protein co-treated with the compound co-treated with dorsomorphin co-treated with 4-(5-benzo(1,3)dioxol-5-yl-4-pyridin-2-yl-1H-imidazol-2-yl)benzamide] results in increased expression of VEGFA mRNA (PMID 27188386)
- [NOG protein co-treated with the compound co-treated with dorsomorphin co-treated with 4-(5-benzo(1,3)dioxol-5-yl-4-pyridin-2-yl-1H-imidazol-2-yl)benzamide] results in increased expression of VGF mRNA (PMID 27188386)
- [NOG protein co-treated with the compound co-treated with dorsomorphin co-treated with 4-(5-benzo(1,3)dioxol-5-yl-4-pyridin-2-yl-1H-imidazol-2-yl)benzamide] results in increased expression of VGLL1 mRNA (PMID 27188386)
- [NOG protein co-treated with the compound co-treated with dorsomorphin co-treated with 4-(5-benzo(1,3)dioxol-5-yl-4-pyridin-2-yl-1H-imidazol-2-yl)benzamide] results in increased expression of WNT6 mRNA (PMID 27188386)
- [NOG protein co-treated with the compound co-treated with dorsomorphin co-treated with 4-(5-benzo(1,3)dioxol-5-yl-4-pyridin-2-yl-1H-imidazol-2-yl)benzamide] results in increased expression of WWTR1 mRNA (PMID 27188386)
- [NOG protein co-treated with the compound co-treated with dorsomorphin co-treated with 4-(5-benzo(1,3)dioxol-5-yl-4-pyridin-2-yl-1H-imidazol-2-yl)benzamide] results in increased expression of XIST mRNA (PMID 27188386)
- [NOG protein co-treated with the compound co-treated with dorsomorphin co-treated with 4-(5-benzo(1,3)dioxol-5-yl-4-pyridin-2-yl-1H-imidazol-2-yl)benzamide] results in increased expression of YARS1 mRNA (PMID 27188386)
- [NOG protein co-treated with the compound co-treated with dorsomorphin co-treated with 4-(5-benzo(1,3)dioxol-5-yl-4-pyridin-2-yl-1H-imidazol-2-yl)benzamide] results in increased expression of ZDHHC13 mRNA (PMID 27188386)
- [NOG protein co-treated with the compound co-treated with dorsomorphin co-treated with 4-(5-benzo(1,3)dioxol-5-yl-4-pyridin-2-yl-1H-imidazol-2-yl)benzamide] results in increased expression of ZFP36 mRNA (PMID 27188386)
- [NOG protein co-treated with the compound co-treated with dorsomorphin co-treated with 4-(5-benzo(1,3)dioxol-5-yl-4-pyridin-2-yl-1H-imidazol-2-yl)benzamide] results in increased expression of ZNF750 mRNA (PMID 27188386)
- the compound inhibits the reaction [SLC16A1 protein results in increased uptake of Butyrates] (PMID 19023563)
- the compound inhibits the reaction [SLC16A1 protein results in increased uptake of Lactic Acid] (PMID 15804185)

Effects on cell and tissue processes:
- the compound affects cellular response to stress, in Skin, Cell Line, Tumor (PMID 3093479)

Compound: p-Chloromercuribenzoic Acid (MeSH D020245)
